Organism: Homo sapiens
Category: Metabolite Pathway / Metabolic

Compounds and other labels in the diagram
Nitrofurazone

Pathway: Nitrofurazone Drug Metabolism Pathway (SMP0145314, PW146982)